A KEGG ortholog group

Pathways
ABC transporters (map02010)

Functional classification
KEGG Orthology (KO) > Brite Hierarchies > Protein families: signaling and cellular processes > Transporters
Transporters > ABC transporters, prokaryotic type > Saccharide, polyol, and lipid transporters > Riboflavin transporter

The ortholog described above: riboflavin transport system permease protein
KEGG ortholog K23511
Symbol: rfuC

Cross-references
COG: COG4603
TC: 3.A.1.2.28

References
Deka RK et al. Evidence for an ABC-type riboflavin transporter system in pathogenic spirochetes. MBio 4:e00615-12 (2013) doi:10.1128/mBio.00615-12
